Curcumin exerts various effects on the malignant activities of tumor cells
The roles of curcumin in regulating the tumor immunosuppressive microenvironment. Yizhi Wang, et al. Oncol Lett. 2020 Apr;19(4):3059-3070. PMC7074405, F1

Curcumin exerts various effects on the malignant activities of tumor cells. Curcumin inhibits tumor cell proliferation through p21 or p27/CyclinD1/PI3K/Akt, JAK2/STAT3, Wnt/β-catenin and PI3K/Akt/mTOR signal pathways. Curcumin induces tumor cell apoptosis by mitochondria damage-mediated apoptosis, DNA self-repairing dysfunction and endoplasmic reticulum stress. Curcumin inhibits tumor cell EMT, which prevents tumor cell invasion and metastasis through downregulation of TGF-β expression and inactivation of TGF-β downstream signaling pathways. Neoangiogenesis is blocked by curcumin through decreasing the expression of VEGF and HGF, inactivating the PI3K/Akt/mTOR signaling pathway. Chemoresistance can be overcome by curcumin, which mediates cancer stem cell apoptosis. PI3K, phosphatidylinositol 3-kinase; Akt, protein kinase B; JAK2, Janus kinase 2; STAT3, signal transducer and activator of transcription 3; mTOR, mammalian target of rapamycin; TGF-β1, tumor growth factor β1; ERK, extracellular regulated protein kinase; NF-κB, nuclear factor-κ-gene binding; EMT, epithelial-mesenchymal transition; VEGF, vascular endothelial growth factor; VEGFR, vascular endothelial growth factor receptor; HGF, hepatocyte growth factor.

Possible Homo sapiens genes, matched automatically to the figure's text: CCND1, STAT3, JAK2, HGF
Possible Mus musculus genes, matched automatically to the figure's text: Ccnd1, Stat3, Jak2, Och, tor, Hgf
